Candidate Caenorhabditis elegans genes, from OCR of the figure and alias matching: pha-4, hlh-30, hif-1, nhr-49, nhr-62, daf-2, age-1, daf-16, akt-1, tor-1
Candidate Drosophila melanogaster genes, from OCR of the figure and alias matching: tor, mTor, S6k, longevity, InR, chico, Myc, ras, ac, Anp
Candidate Homo sapiens genes, from OCR of the figure and alias matching: TFEB, AKT1, IGF1, MYC, EGR1
Candidate Mus musculus genes, from OCR of the figure and alias matching: tor, Tfeb, Akt1, Myc, Gh, ras, ac, Egr1

Caption: This model summarizes the conserved nutrient-sensing pathways that regulate longevity and stress-response mechanisms in different model organisms. Fasting or calorie restriction reduces the activity of amino acids and glucose signaling pathways through membrane receptors by reducing circulating ligands such as growth factors like mammalian IGF-1. The fasting-inhibited TOR–S6K pathway (labeled in blue) promotes the expression of nuclear transcription factors such as the hypoxia-inducible factor-1 (HIF-1), the FOXA ortholog PHA-4, the nuclear hormone receptors NHR-62 and NHR-49 and the TFEB ortholog HLH-30 (worms), the FOXA nuclear factor (flies) and the increase of the FOXO nuclear factor (mammals). These transcription factors commonly activate antiaging systems and processes, including autophagy and ribosomal biogenesis, stress response and cellular-protection genes, including antioxidant SODs. The RAS–AC–PKA pathway (labeled in green) is also partially conserved between species. Similar to what was observed in yeast, glucose in certain mammalian cells can signal through the PKA pathway and the transcription factor EGR1, the mammalian ortholog of Msn2/Msn4 in yeast. In worms, flies and mice, downregulation of TOR–S6K signaling has conserved proaging effects. The fasting-dependent effects on longevity in different organisms may also involve sirtuin pathway activation (labeled in orange), the increase in mitochondria respiration and the activation of autophagy,. Also, fasting in flies delays the disruption of tricellular junctions (TCJs), which is linked to improved intestinal barrier integrity and therefore longevity (labeled in gray).
Paper: Intermittent and periodic fasting, longevity and disease. Valter D. Longo, et al. Nat Aging. ;1(1):47-59. PMC8932957, F2
Pathway figure: Conserved nutrient-sensing response pathways in worms, flies and mammals
